Organism: Saccharomyces cerevisiae S288C
Source: Gene Ontology annotations (SGD)

Regulated targets (1):
- GTR1 (S000004590), Rag GTPase GTR1: target of GTPase activator activity, direct assay, PMID 23716719; target of GTPase activator activity, mutant phenotype, PMID 23716719

Protein: IML1
Regulator gene: S000003899, GTPase-activating protein IML1
